# PCDHA7
Organism: Homo sapiens
Protein name: Protocadherin alpha-7

Receptors in cell-cell communication lists:
- PCDHA7 (Protocadherin alpha-7): listed by CellChatDB v2, ConnectomeDB2025; PCDH signalling; cell-cell contact; inferred from the human pair; PMID 35253643, 32694982
- ITGB1 (Integrin beta-1): listed by NicheNet v2
- PCDHGB1 (Protocadherin gamma-B1): listed by NicheNet v1; predicted